4-Bromophenylacetate
KEGG compound C03076
Also called: 4-Bromophenylacetic acid

## Properties
Formula: C8H7BrO2
Exact mass: 213.9629
Mol weight: 215.044

## Cross-references
CAS: 1878-68-8
PubChem: 5974
ChEBI: 1790
NIKKAJI: J79.192J
